MNXR198769: 3,4-Dihydroxyphenylacetate:oxygen 2,3-oxidoreductase (decyclizing)

Reaction: 5-Carboxymethyl-2-hydroxymuconic semialdehyde (MNXM1364428) + H(+) (MNXM1) = 3,4-dihydroxyphenylacetate (MNXM645) + O2 (MNXM735438)
Mass and charge balanced.
Compounds:
- 5-Carboxymethyl-2-hydroxymuconic semialdehyde (MNXM1364428; seedM:cpd02828), C8H6O6, charge -2, SMILES O=CC(C=CC(=O)C(=O)[O-])CC(=O)[O-]
- H(+) (MNXM1; mnx:PROTON), H, charge 1, SMILES [H+]
- 3,4-dihydroxyphenylacetate (MNXM645; chebi:17612), C8H7O4, charge -1, SMILES O=C([O-])CC1=CC=C(O)C(O)=C1
- O2 (MNXM735438; chebi:15379), O2, charge 0, SMILES O=O
EC numbers: 1.13.11.15 (3,4-dihydroxyphenylacetate 2,3-dioxygenase)

The same reaction in each source database:
- ModelSEED rxn02366 (3,4-Dihydroxyphenylacetate:oxygen 2,3-oxidoreductase (decyclizing); 3,4-dihydroxyphenylacetate 2,3-dioxygenase; 3,4-dihydroxyphenylacetate:oxygen 2,3-oxidoreductase (decyclizing); 3,4-dihydroxyphenylacetic acid 2,3-dioxygenase; HPC dioxygenase; R03303; homoprotocatechuate 2,3-dioxygenase): O2 + Homoprotocatechuate = H+ + 5-Carboxymethyl-2-hydroxymuconic semialdehyde
